Curated chemical-gene interactions, Comparative Toxicogenomics Database
Organism: Homo sapiens

Effects on cell and tissue processes:
- the compound results in increased positive regulation of necrotic cell death, in Lymphoid Progenitor Cells, Cell Line (PMID 26066520)

Compound: butenylisothiocyanate (MeSH C079114)
